Regulator: TMEM258
Type: protein
Organism: Homo sapiens
Identifier: P61165
Protein name: Dolichyl-diphosphooligosaccharide--protein glycosyltransferase subunit TMEM258

Targets:
TMEM258 is a component of OST-A complex (complex). PMID 31831667
TMEM258 is a component of OST-B complex (complex). PMID 31831667